Regulon: PreQ1 regulon
Species: Clostridium perfringens ATCC 13124
Database: RegPrecise 3
Biological process: Queuosine biosynthesis
Effector: Pre-queuosine1
Regulator family: RF00522
Regulog: PreQ1 - Clostridiaceae
Regulator type: RNA regulatory element
Size: 3 genes in 2 operons
Method: comparative genomics reconstruction; positions are relative to the first gene's start codon

Regulated operons:
- iunH-qrtT. Element: TTTGGTAGAGGTTCG... at -375 (score 54.8). Genes: iunH (CPF_2260): preQ1-regulated inosine-uridine nucleoside hydrolase (EC 3.2.2.1); qrtT (CPF_2259): Substrate-specific component STY3230 of queuosine-regulated ECF transporter.
- queT. Element: TATATAGACAGTTCG... at -254 (score 17.8). Genes: queT (CPF_1749): Substrate-specific component QueT (COG4708) of predicted queuosine-regulated ECF transporter.
